# T-box(Ile) regulon

Organism: Bacillus pumilus SAFR-032
Source: RegPrecise 3
Regulator type: RNA regulatory element
Size: 1 genes in 1 operons
Method: comparative genomics reconstruction; positions are relative to the first gene's start codon

Regulated operons:
- ileS. Element: GATAAACGTTTGAAA... at -290 (score 107). Genes: ileS (BPUM_1442): Isoleucyl-tRNA synthetase (EC 6.1.1.5).

Biological process: Amino acid metabolism
Effector: Ile-tRNA
Regulator family: RF00230
Regulog: T-box(Ile) - Bacillales
